A biochemical reaction

## Equation
2-Chloro-2,5-dihydro-5-oxofuran-2-acetate <=> 3-Chloro-cis,cis-muconate

## Compounds
- 3-Chloro-cis,cis-muconate (C03585, C6H5ClO4)
- 2-Chloro-2,5-dihydro-5-oxofuran-2-acetate (C04522, C6H5ClO4)

## Substrate-product pairs
- 3-Chloro-cis,cis-muconate / 2-Chloro-2,5-dihydro-5-oxofuran-2-acetate (RC01108)

## Pathways
- Chlorocyclohexane and chlorobenzene degradation (map00361)
- Microbial metabolism in diverse environments (map01120)

This reaction is (2R)-2-chloro-2,5-dihydro-5-oxofuran-2-acetate lyase (ring-opening).
KEGG reaction R04259

## Enzymes
- chloromuconate cycloisomerase (EC 5.5.1.7)

## Orthologs
- chloromuconate cycloisomerase (K01860)

## Cross-references
- RHEA: 11035
